A drug

Properties
Formula: C18H31NO4
Exact mass: 325.2253
Mol weight: 325.44

Efficacy
Antihypertensive, beta1-Adrenergic receptor antagonist

Targets
ADRB1

Pathways of the targets
Calcium signaling pathway (hsa04020)
cGMP-PKG signaling pathway (hsa04022)
cAMP signaling pathway (hsa04024)
Neuroactive ligand-receptor interaction (hsa04080)
Adrenergic signaling in cardiomyocytes (hsa04261)

Class
Cardiovascular agent
DG01466  Adrenergic receptor antagonist
DG01464  beta-Adrenergic receptor antagonist (Beta blocker)
DG01461  beta1-Adrenergic receptor antagonist
DG01653  Antiarrhythmics
DG01806  Class II antiarrhythmic agent
DG03231  Antihypertensive

This drug is Bisoprolol (JAN/USAN/INN).
KEGG drug D02342

Classification
Anatomical Therapeutic Chemical (ATC) classification > C CARDIOVASCULAR SYSTEM > C07 BETA BLOCKING AGENTS > C07A BETA BLOCKING AGENTS > C07AB Beta blocking agents, selective > C07AB07 Bisoprolol
USP drug classification > Cardiovascular Agents > Beta-adrenergic Blocking Agents > Beta-1 Selective > Bisoprolol
Therapeutic category of drugs in Japan > 2  Agents affecting individual organs > 21  Cardiovascular agents > 214  Antihypertensives > 2149  Others
Drug groups > Cardiovascular agent > DG01466  Adrenergic receptor antagonist > DG01464  beta-Adrenergic receptor antagonist (Beta blocker) > DG01461  beta1-Adrenergic receptor antagonist > DG00316  Bisoprolol
Drug groups > Cardiovascular agent > DG01653  Antiarrhythmics > DG01806  Class II antiarrhythmic agent > DG00316  Bisoprolol
Drug groups > Cardiovascular agent > DG03231  Antihypertensive > DG00316  Bisoprolol
Drug classes > Cardiovascular agent > DG03231  Antihypertensive
Drug classes > Cardiovascular agent > DG01653  Antiarrhythmics
Target-based classification of drugs > G Protein-coupled receptors > Rhodopsin family > Adrenaline > ADRB1
New drug approvals in Japan [br08318.html] > Drugs with new active ingredients

Comment
Propranolol derivative
Same as: C06852
Therapeutic category: 2149
ATC code: C07AB07
Chemical structure group: DG00316
Product (DG00316): D02342<JP> D00634<JP/US>

Cross-references
CAS: 66722-44-9
PubChem: 7849401
ChEBI: 3127
LigandBox: D02342
J-GLOBAL: J32.485J
